Lithium Chloride
Caenorhabditis elegans, Comparative Toxicogenomics Database, MeSH D018021

Lithium Chloride results in decreased expression of mRNA:
- coq-6, cyp-13A10, cyp-13A12, cyp-13A5, cyp-13A7, cyp-13A8, cyp-13B2, cyp-14A1, cyp-25A6, cyp-29A3, cyp-29A4, cyp-31A5, cyp-33C1, cyp-33C11, cyp-33C2, cyp-33C3, cyp-33C6, cyp-33C9, cyp-33E3, cyp-34A2, cyp-34A6, cyp-34A7, cyp-34A8, cyp-34A9, cyp-35A4, cyp-35A5, cyp-35B2, cyp-35C1, cyp-36A1, cyp-42A1, D2063.1, ech-9, F54C8.1, fasn-1, gst-1, gst-10, gst-24, gst-3, gst-33, gst-38, gst-4, gst-6, gst-7, haf-2, haf-4, mrp-1, mrp-5, npp-26, pgp-1, pgp-10, pgp-13, pgp-7, pgp-8, srdf-2.1, stdh-4, ugt-50, vit-5, vit-6, wht-2, wht-3, wht-5, wht-6 (PMID 25644961)
- abcf-1, abt-6, acdh-8, acox-1.1, acox-1.2, acox-1.4, acs-17, acs-3, acs-5, hadb-1 (PMID 25645087)

Effects on cell and tissue processes:
- Lithium Chloride results in decreased multicellular organism reproduction (PMID 25644961)
